Glycan: (GlcA)1 (GlcN)3 (LIdoA)1 (S)8
KEGG glycan G05408

Properties
* Mass: 1494.3
* Composition: (GlcA)1 (GlcN)3 (LIdoA)1 (S)8
